carvacrol
Drosophila melanogaster, Comparative Toxicogenomics Database, MeSH C073316

Carvacrol results in decreased activity of protein:
- trpl (PMID 19135721)
